Curated chemical-gene interactions, Comparative Toxicogenomics Database (part 3 of 24)
Organism: Homo sapiens

- [NOG protein co-treated with the compound co-treated with dorsomorphin co-treated with 4-(5-benzo(1,3)dioxol-5-yl-4-pyridin-2-yl-1H-imidazol-2-yl)benzamide] results in increased expression of ARHGAP24 mRNA (PMID 27188386)
- [NOG protein co-treated with the compound co-treated with dorsomorphin co-treated with 4-(5-benzo(1,3)dioxol-5-yl-4-pyridin-2-yl-1H-imidazol-2-yl)benzamide] results in increased expression of ARHGAP28 mRNA (PMID 27188386)
- [NOG protein co-treated with the compound co-treated with dorsomorphin co-treated with 4-(5-benzo(1,3)dioxol-5-yl-4-pyridin-2-yl-1H-imidazol-2-yl)benzamide] results in increased expression of ARHGAP42 mRNA (PMID 27188386)
- [NOG protein co-treated with the compound co-treated with dorsomorphin co-treated with 4-(5-benzo(1,3)dioxol-5-yl-4-pyridin-2-yl-1H-imidazol-2-yl)benzamide] results in decreased expression of ARHGAP45 mRNA (PMID 27188386)
- [NOG protein co-treated with the compound co-treated with dorsomorphin co-treated with 4-(5-benzo(1,3)dioxol-5-yl-4-pyridin-2-yl-1H-imidazol-2-yl)benzamide] results in increased expression of ARHGAP5-AS1 mRNA (PMID 27188386)
- [NOG protein co-treated with the compound co-treated with dorsomorphin co-treated with 4-(5-benzo(1,3)dioxol-5-yl-4-pyridin-2-yl-1H-imidazol-2-yl)benzamide] results in increased expression of ARHGDIB mRNA (PMID 27188386)
- [NOG protein co-treated with the compound co-treated with dorsomorphin co-treated with 4-(5-benzo(1,3)dioxol-5-yl-4-pyridin-2-yl-1H-imidazol-2-yl)benzamide] results in decreased expression of ARHGEF25 mRNA (PMID 27188386)
- [NOG protein co-treated with the compound co-treated with dorsomorphin co-treated with 4-(5-benzo(1,3)dioxol-5-yl-4-pyridin-2-yl-1H-imidazol-2-yl)benzamide] results in decreased expression of ARHGEF26 mRNA (PMID 27188386)
- [NOG protein co-treated with the compound co-treated with dorsomorphin co-treated with 4-(5-benzo(1,3)dioxol-5-yl-4-pyridin-2-yl-1H-imidazol-2-yl)benzamide] results in increased expression of ARHGEF3 mRNA (PMID 27188386)
- [NOG protein co-treated with the compound co-treated with dorsomorphin co-treated with 4-(5-benzo(1,3)dioxol-5-yl-4-pyridin-2-yl-1H-imidazol-2-yl)benzamide] results in decreased expression of ARHGEF4 mRNA (PMID 27188386)
- [NOG protein co-treated with the compound co-treated with dorsomorphin co-treated with 4-(5-benzo(1,3)dioxol-5-yl-4-pyridin-2-yl-1H-imidazol-2-yl)benzamide] results in decreased expression of ARHGEF9 mRNA (PMID 27188386)
- [NOG protein co-treated with the compound co-treated with dorsomorphin co-treated with 4-(5-benzo(1,3)dioxol-5-yl-4-pyridin-2-yl-1H-imidazol-2-yl)benzamide] results in increased expression of ARID3A mRNA (PMID 27188386)
- [NOG protein co-treated with the compound co-treated with dorsomorphin co-treated with 4-(5-benzo(1,3)dioxol-5-yl-4-pyridin-2-yl-1H-imidazol-2-yl)benzamide] results in increased expression of ARID5B mRNA (PMID 27188386)
- [NOG protein co-treated with the compound co-treated with dorsomorphin co-treated with 4-(5-benzo(1,3)dioxol-5-yl-4-pyridin-2-yl-1H-imidazol-2-yl)benzamide] results in decreased expression of ARK2C mRNA (PMID 27188386)
- [NOG protein co-treated with the compound co-treated with dorsomorphin co-treated with 4-(5-benzo(1,3)dioxol-5-yl-4-pyridin-2-yl-1H-imidazol-2-yl)benzamide] results in decreased expression of ARL2 mRNA (PMID 27188386)
- [NOG protein co-treated with the compound co-treated with dorsomorphin co-treated with 4-(5-benzo(1,3)dioxol-5-yl-4-pyridin-2-yl-1H-imidazol-2-yl)benzamide] results in decreased expression of ARL6IP6 mRNA (PMID 27188386)
- [NOG protein co-treated with the compound co-treated with dorsomorphin co-treated with 4-(5-benzo(1,3)dioxol-5-yl-4-pyridin-2-yl-1H-imidazol-2-yl)benzamide] results in increased expression of ARL8B mRNA (PMID 27188386)
- [NOG protein co-treated with the compound co-treated with dorsomorphin co-treated with 4-(5-benzo(1,3)dioxol-5-yl-4-pyridin-2-yl-1H-imidazol-2-yl)benzamide] results in decreased expression of ARL9 mRNA (PMID 27188386)
- [NOG protein co-treated with the compound co-treated with dorsomorphin co-treated with 4-(5-benzo(1,3)dioxol-5-yl-4-pyridin-2-yl-1H-imidazol-2-yl)benzamide] results in decreased expression of ARMC8 mRNA (PMID 27188386)
- [NOG protein co-treated with the compound co-treated with dorsomorphin co-treated with 4-(5-benzo(1,3)dioxol-5-yl-4-pyridin-2-yl-1H-imidazol-2-yl)benzamide] results in decreased expression of ARMCX1 mRNA (PMID 27188386)
- [NOG protein co-treated with the compound co-treated with dorsomorphin co-treated with 4-(5-benzo(1,3)dioxol-5-yl-4-pyridin-2-yl-1H-imidazol-2-yl)benzamide] results in increased expression of ARMCX3 mRNA (PMID 27188386)
- [NOG protein co-treated with the compound co-treated with dorsomorphin co-treated with 4-(5-benzo(1,3)dioxol-5-yl-4-pyridin-2-yl-1H-imidazol-2-yl)benzamide] results in decreased expression of ARMH4 mRNA (PMID 27188386)
- [NOG protein co-treated with the compound co-treated with dorsomorphin co-treated with 4-(5-benzo(1,3)dioxol-5-yl-4-pyridin-2-yl-1H-imidazol-2-yl)benzamide] results in decreased expression of ARNT mRNA (PMID 27188386)
- [NOG protein co-treated with the compound co-treated with dorsomorphin co-treated with 4-(5-benzo(1,3)dioxol-5-yl-4-pyridin-2-yl-1H-imidazol-2-yl)benzamide] results in increased expression of ARRB1 mRNA (PMID 27188386)
- [NOG protein co-treated with the compound co-treated with dorsomorphin co-treated with 4-(5-benzo(1,3)dioxol-5-yl-4-pyridin-2-yl-1H-imidazol-2-yl)benzamide] results in decreased expression of ARRDC2 mRNA (PMID 27188386)
- [NOG protein co-treated with the compound co-treated with dorsomorphin co-treated with 4-(5-benzo(1,3)dioxol-5-yl-4-pyridin-2-yl-1H-imidazol-2-yl)benzamide] results in decreased expression of ARRDC4 mRNA (PMID 27188386)
- [NOG protein co-treated with the compound co-treated with dorsomorphin co-treated with 4-(5-benzo(1,3)dioxol-5-yl-4-pyridin-2-yl-1H-imidazol-2-yl)benzamide] results in decreased expression of ARSG mRNA (PMID 27188386)
- [NOG protein co-treated with the compound co-treated with dorsomorphin co-treated with 4-(5-benzo(1,3)dioxol-5-yl-4-pyridin-2-yl-1H-imidazol-2-yl)benzamide] results in decreased expression of ART5 mRNA (PMID 27188386)
- [NOG protein co-treated with the compound co-treated with dorsomorphin co-treated with 4-(5-benzo(1,3)dioxol-5-yl-4-pyridin-2-yl-1H-imidazol-2-yl)benzamide] results in decreased expression of ARX mRNA (PMID 27188386)
- [NOG protein co-treated with the compound co-treated with dorsomorphin co-treated with 4-(5-benzo(1,3)dioxol-5-yl-4-pyridin-2-yl-1H-imidazol-2-yl)benzamide] results in decreased expression of AS3MT mRNA (PMID 27188386)
- [NOG protein co-treated with the compound co-treated with dorsomorphin co-treated with 4-(5-benzo(1,3)dioxol-5-yl-4-pyridin-2-yl-1H-imidazol-2-yl)benzamide] results in increased expression of ASAH1 mRNA (PMID 27188386)
- [NOG protein co-treated with the compound co-treated with dorsomorphin co-treated with 4-(5-benzo(1,3)dioxol-5-yl-4-pyridin-2-yl-1H-imidazol-2-yl)benzamide] results in increased expression of ASB9 mRNA (PMID 27188386)
- [NOG protein co-treated with the compound co-treated with dorsomorphin co-treated with 4-(5-benzo(1,3)dioxol-5-yl-4-pyridin-2-yl-1H-imidazol-2-yl)benzamide] results in increased expression of ASCC3 mRNA (PMID 27188386)
- [NOG protein co-treated with the compound co-treated with dorsomorphin co-treated with 4-(5-benzo(1,3)dioxol-5-yl-4-pyridin-2-yl-1H-imidazol-2-yl)benzamide] results in increased expression of ASCL1 mRNA (PMID 27188386)
- [NOG protein co-treated with the compound co-treated with dorsomorphin co-treated with 4-(5-benzo(1,3)dioxol-5-yl-4-pyridin-2-yl-1H-imidazol-2-yl)benzamide] results in increased expression of ASF1A mRNA (PMID 27188386)
- [NOG protein co-treated with the compound co-treated with dorsomorphin co-treated with 4-(5-benzo(1,3)dioxol-5-yl-4-pyridin-2-yl-1H-imidazol-2-yl)benzamide] results in decreased expression of ASH1L mRNA (PMID 27188386)
- [NOG protein co-treated with the compound co-treated with dorsomorphin co-treated with 4-(5-benzo(1,3)dioxol-5-yl-4-pyridin-2-yl-1H-imidazol-2-yl)benzamide] results in decreased expression of ASIC1 mRNA (PMID 27188386)
- [NOG protein co-treated with the compound co-treated with dorsomorphin co-treated with 4-(5-benzo(1,3)dioxol-5-yl-4-pyridin-2-yl-1H-imidazol-2-yl)benzamide] results in decreased expression of ASIC2 mRNA (PMID 27188386)
- [NOG protein co-treated with the compound co-treated with dorsomorphin co-treated with 4-(5-benzo(1,3)dioxol-5-yl-4-pyridin-2-yl-1H-imidazol-2-yl)benzamide] results in decreased expression of ASMTL mRNA (PMID 27188386)
- [NOG protein co-treated with the compound co-treated with dorsomorphin co-treated with 4-(5-benzo(1,3)dioxol-5-yl-4-pyridin-2-yl-1H-imidazol-2-yl)benzamide] results in increased expression of ASNS mRNA (PMID 27188386)
- [NOG protein co-treated with the compound co-treated with dorsomorphin co-treated with 4-(5-benzo(1,3)dioxol-5-yl-4-pyridin-2-yl-1H-imidazol-2-yl)benzamide] results in decreased expression of ASPH mRNA (PMID 27188386)
- [NOG protein co-treated with the compound co-treated with dorsomorphin co-treated with 4-(5-benzo(1,3)dioxol-5-yl-4-pyridin-2-yl-1H-imidazol-2-yl)benzamide] results in decreased expression of ASPHD1 mRNA (PMID 27188386)
- [NOG protein co-treated with the compound co-treated with dorsomorphin co-treated with 4-(5-benzo(1,3)dioxol-5-yl-4-pyridin-2-yl-1H-imidazol-2-yl)benzamide] results in decreased expression of ASPHD2 mRNA (PMID 27188386)
- [NOG protein co-treated with the compound co-treated with dorsomorphin co-treated with 4-(5-benzo(1,3)dioxol-5-yl-4-pyridin-2-yl-1H-imidazol-2-yl)benzamide] results in decreased expression of ASTN1 mRNA (PMID 27188386)
- [NOG protein co-treated with the compound co-treated with dorsomorphin co-treated with 4-(5-benzo(1,3)dioxol-5-yl-4-pyridin-2-yl-1H-imidazol-2-yl)benzamide] results in increased expression of ASXL3 mRNA (PMID 27188386)
- [NOG protein co-treated with the compound co-treated with dorsomorphin co-treated with 4-(5-benzo(1,3)dioxol-5-yl-4-pyridin-2-yl-1H-imidazol-2-yl)benzamide] results in decreased expression of ATCAY mRNA (PMID 27188386)
- [NOG protein co-treated with the compound co-treated with dorsomorphin co-treated with 4-(5-benzo(1,3)dioxol-5-yl-4-pyridin-2-yl-1H-imidazol-2-yl)benzamide] results in increased expression of ATF3 mRNA (PMID 27188386)
- [NOG protein co-treated with the compound co-treated with dorsomorphin co-treated with 4-(5-benzo(1,3)dioxol-5-yl-4-pyridin-2-yl-1H-imidazol-2-yl)benzamide] results in increased expression of ATF5 mRNA (PMID 27188386)
- [NOG protein co-treated with the compound co-treated with dorsomorphin co-treated with 4-(5-benzo(1,3)dioxol-5-yl-4-pyridin-2-yl-1H-imidazol-2-yl)benzamide] results in decreased expression of ATL3 mRNA (PMID 27188386)
- [NOG protein co-treated with the compound co-treated with dorsomorphin co-treated with 4-(5-benzo(1,3)dioxol-5-yl-4-pyridin-2-yl-1H-imidazol-2-yl)benzamide] results in increased expression of ATP10D mRNA (PMID 27188386)
- [NOG protein co-treated with the compound co-treated with dorsomorphin co-treated with 4-(5-benzo(1,3)dioxol-5-yl-4-pyridin-2-yl-1H-imidazol-2-yl)benzamide] results in increased expression of ATP11B mRNA (PMID 27188386)
- [NOG protein co-treated with the compound co-treated with dorsomorphin co-treated with 4-(5-benzo(1,3)dioxol-5-yl-4-pyridin-2-yl-1H-imidazol-2-yl)benzamide] results in increased expression of ATP1A1 mRNA (PMID 27188386)
- [NOG protein co-treated with the compound co-treated with dorsomorphin co-treated with 4-(5-benzo(1,3)dioxol-5-yl-4-pyridin-2-yl-1H-imidazol-2-yl)benzamide] results in increased expression of ATP1B1 mRNA (PMID 27188386)
- [NOG protein co-treated with the compound co-treated with dorsomorphin co-treated with 4-(5-benzo(1,3)dioxol-5-yl-4-pyridin-2-yl-1H-imidazol-2-yl)benzamide] results in decreased expression of ATP2A3 mRNA (PMID 27188386)
- [NOG protein co-treated with the compound co-treated with dorsomorphin co-treated with 4-(5-benzo(1,3)dioxol-5-yl-4-pyridin-2-yl-1H-imidazol-2-yl)benzamide] results in increased expression of ATP5IF1 mRNA (PMID 27188386)
- [NOG protein co-treated with the compound co-treated with dorsomorphin co-treated with 4-(5-benzo(1,3)dioxol-5-yl-4-pyridin-2-yl-1H-imidazol-2-yl)benzamide] results in decreased expression of ATP6AP1L mRNA (PMID 27188386)
- [NOG protein co-treated with the compound co-treated with dorsomorphin co-treated with 4-(5-benzo(1,3)dioxol-5-yl-4-pyridin-2-yl-1H-imidazol-2-yl)benzamide] results in increased expression of ATP7B mRNA (PMID 27188386)
- [NOG protein co-treated with the compound co-treated with dorsomorphin co-treated with 4-(5-benzo(1,3)dioxol-5-yl-4-pyridin-2-yl-1H-imidazol-2-yl)benzamide] results in decreased expression of ATP8A1 mRNA (PMID 27188386)
- [NOG protein co-treated with the compound co-treated with dorsomorphin co-treated with 4-(5-benzo(1,3)dioxol-5-yl-4-pyridin-2-yl-1H-imidazol-2-yl)benzamide] results in increased expression of ATP8B1 mRNA (PMID 27188386)
- [NOG protein co-treated with the compound co-treated with dorsomorphin co-treated with 4-(5-benzo(1,3)dioxol-5-yl-4-pyridin-2-yl-1H-imidazol-2-yl)benzamide] results in decreased expression of ATP9A mRNA (PMID 27188386)
- [NOG protein co-treated with the compound co-treated with dorsomorphin co-treated with 4-(5-benzo(1,3)dioxol-5-yl-4-pyridin-2-yl-1H-imidazol-2-yl)benzamide] results in increased expression of ATXN1 mRNA (PMID 27188386)
- [NOG protein co-treated with the compound co-treated with dorsomorphin co-treated with 4-(5-benzo(1,3)dioxol-5-yl-4-pyridin-2-yl-1H-imidazol-2-yl)benzamide] results in decreased expression of ATXN3 mRNA (PMID 27188386)
- [NOG protein co-treated with the compound co-treated with dorsomorphin co-treated with 4-(5-benzo(1,3)dioxol-5-yl-4-pyridin-2-yl-1H-imidazol-2-yl)benzamide] results in decreased expression of AURKA mRNA (PMID 27188386)
- [NOG protein co-treated with the compound co-treated with dorsomorphin co-treated with 4-(5-benzo(1,3)dioxol-5-yl-4-pyridin-2-yl-1H-imidazol-2-yl)benzamide] results in decreased expression of AURKC mRNA (PMID 27188386)
- [NOG protein co-treated with the compound co-treated with dorsomorphin co-treated with 4-(5-benzo(1,3)dioxol-5-yl-4-pyridin-2-yl-1H-imidazol-2-yl)benzamide] results in decreased expression of AUTS2 mRNA (PMID 27188386)
- [NOG protein co-treated with the compound co-treated with dorsomorphin co-treated with 4-(5-benzo(1,3)dioxol-5-yl-4-pyridin-2-yl-1H-imidazol-2-yl)benzamide] results in increased expression of B2M mRNA (PMID 27188386)
- [NOG protein co-treated with the compound co-treated with dorsomorphin co-treated with 4-(5-benzo(1,3)dioxol-5-yl-4-pyridin-2-yl-1H-imidazol-2-yl)benzamide] results in increased expression of B3GALNT1 mRNA (PMID 27188386)
- [NOG protein co-treated with the compound co-treated with dorsomorphin co-treated with 4-(5-benzo(1,3)dioxol-5-yl-4-pyridin-2-yl-1H-imidazol-2-yl)benzamide] results in decreased expression of B3GAT1 mRNA (PMID 27188386)
- [NOG protein co-treated with the compound co-treated with dorsomorphin co-treated with 4-(5-benzo(1,3)dioxol-5-yl-4-pyridin-2-yl-1H-imidazol-2-yl)benzamide] results in decreased expression of B3GAT2 mRNA (PMID 27188386)
- [NOG protein co-treated with the compound co-treated with dorsomorphin co-treated with 4-(5-benzo(1,3)dioxol-5-yl-4-pyridin-2-yl-1H-imidazol-2-yl)benzamide] results in decreased expression of B3GLCT mRNA (PMID 27188386)
- [NOG protein co-treated with the compound co-treated with dorsomorphin co-treated with 4-(5-benzo(1,3)dioxol-5-yl-4-pyridin-2-yl-1H-imidazol-2-yl)benzamide] results in increased expression of B4GALT1 mRNA (PMID 27188386)
- [NOG protein co-treated with the compound co-treated with dorsomorphin co-treated with 4-(5-benzo(1,3)dioxol-5-yl-4-pyridin-2-yl-1H-imidazol-2-yl)benzamide] results in decreased expression of B4GALT4 mRNA (PMID 27188386)
- [NOG protein co-treated with the compound co-treated with dorsomorphin co-treated with 4-(5-benzo(1,3)dioxol-5-yl-4-pyridin-2-yl-1H-imidazol-2-yl)benzamide] results in decreased expression of B9D1 mRNA (PMID 27188386)
- [NOG protein co-treated with the compound co-treated with dorsomorphin co-treated with 4-(5-benzo(1,3)dioxol-5-yl-4-pyridin-2-yl-1H-imidazol-2-yl)benzamide] results in increased expression of BACE1 mRNA (PMID 27188386)
- [NOG protein co-treated with the compound co-treated with dorsomorphin co-treated with 4-(5-benzo(1,3)dioxol-5-yl-4-pyridin-2-yl-1H-imidazol-2-yl)benzamide] results in increased expression of BACE2 mRNA (PMID 27188386)
- [NOG protein co-treated with the compound co-treated with dorsomorphin co-treated with 4-(5-benzo(1,3)dioxol-5-yl-4-pyridin-2-yl-1H-imidazol-2-yl)benzamide] results in increased expression of BAG2 mRNA (PMID 27188386)
- [NOG protein co-treated with the compound co-treated with dorsomorphin co-treated with 4-(5-benzo(1,3)dioxol-5-yl-4-pyridin-2-yl-1H-imidazol-2-yl)benzamide] results in increased expression of BAG3 mRNA (PMID 27188386)
- [NOG protein co-treated with the compound co-treated with dorsomorphin co-treated with 4-(5-benzo(1,3)dioxol-5-yl-4-pyridin-2-yl-1H-imidazol-2-yl)benzamide] results in decreased expression of BAG5 mRNA (PMID 27188386)
- [NOG protein co-treated with the compound co-treated with dorsomorphin co-treated with 4-(5-benzo(1,3)dioxol-5-yl-4-pyridin-2-yl-1H-imidazol-2-yl)benzamide] results in decreased expression of BAIAP2-DT mRNA (PMID 27188386)
- [NOG protein co-treated with the compound co-treated with dorsomorphin co-treated with 4-(5-benzo(1,3)dioxol-5-yl-4-pyridin-2-yl-1H-imidazol-2-yl)benzamide] results in decreased expression of BAIAP2L1 mRNA (PMID 27188386)
- [NOG protein co-treated with the compound co-treated with dorsomorphin co-treated with 4-(5-benzo(1,3)dioxol-5-yl-4-pyridin-2-yl-1H-imidazol-2-yl)benzamide] results in increased expression of BAMBI mRNA (PMID 27188386)
- [NOG protein co-treated with the compound co-treated with dorsomorphin co-treated with 4-(5-benzo(1,3)dioxol-5-yl-4-pyridin-2-yl-1H-imidazol-2-yl)benzamide] results in increased expression of BANK1 mRNA (PMID 27188386)
- [NOG protein co-treated with the compound co-treated with dorsomorphin co-treated with 4-(5-benzo(1,3)dioxol-5-yl-4-pyridin-2-yl-1H-imidazol-2-yl)benzamide] results in increased expression of BAX mRNA (PMID 27188386)
- [NOG protein co-treated with the compound co-treated with dorsomorphin co-treated with 4-(5-benzo(1,3)dioxol-5-yl-4-pyridin-2-yl-1H-imidazol-2-yl)benzamide] results in increased expression of BAZ1A mRNA (PMID 27188386)
- [NOG protein co-treated with the compound co-treated with dorsomorphin co-treated with 4-(5-benzo(1,3)dioxol-5-yl-4-pyridin-2-yl-1H-imidazol-2-yl)benzamide] results in increased expression of BBS9 mRNA (PMID 27188386)
- [NOG protein co-treated with the compound co-treated with dorsomorphin co-treated with 4-(5-benzo(1,3)dioxol-5-yl-4-pyridin-2-yl-1H-imidazol-2-yl)benzamide] results in increased expression of BCAN mRNA (PMID 27188386)
- [NOG protein co-treated with the compound co-treated with dorsomorphin co-treated with 4-(5-benzo(1,3)dioxol-5-yl-4-pyridin-2-yl-1H-imidazol-2-yl)benzamide] results in decreased expression of BCHE mRNA (PMID 27188386)
- [NOG protein co-treated with the compound co-treated with dorsomorphin co-treated with 4-(5-benzo(1,3)dioxol-5-yl-4-pyridin-2-yl-1H-imidazol-2-yl)benzamide] results in increased expression of BCL11A mRNA (PMID 27188386)
- [NOG protein co-treated with the compound co-treated with dorsomorphin co-treated with 4-(5-benzo(1,3)dioxol-5-yl-4-pyridin-2-yl-1H-imidazol-2-yl)benzamide] results in increased expression of BCL2L1 mRNA (PMID 27188386)
- [NOG protein co-treated with the compound co-treated with dorsomorphin co-treated with 4-(5-benzo(1,3)dioxol-5-yl-4-pyridin-2-yl-1H-imidazol-2-yl)benzamide] results in decreased expression of BCL2L11 mRNA (PMID 27188386)
- [NOG protein co-treated with the compound co-treated with dorsomorphin co-treated with 4-(5-benzo(1,3)dioxol-5-yl-4-pyridin-2-yl-1H-imidazol-2-yl)benzamide] results in increased expression of BCL6 mRNA (PMID 27188386)
- [NOG protein co-treated with the compound co-treated with dorsomorphin co-treated with 4-(5-benzo(1,3)dioxol-5-yl-4-pyridin-2-yl-1H-imidazol-2-yl)benzamide] results in decreased expression of BCL6B mRNA (PMID 27188386)
- [NOG protein co-treated with the compound co-treated with dorsomorphin co-treated with 4-(5-benzo(1,3)dioxol-5-yl-4-pyridin-2-yl-1H-imidazol-2-yl)benzamide] results in decreased expression of BCL7A mRNA (PMID 27188386)
- [NOG protein co-treated with the compound co-treated with dorsomorphin co-treated with 4-(5-benzo(1,3)dioxol-5-yl-4-pyridin-2-yl-1H-imidazol-2-yl)benzamide] results in decreased expression of BCO1 mRNA (PMID 27188386)
- [NOG protein co-treated with the compound co-treated with dorsomorphin co-treated with 4-(5-benzo(1,3)dioxol-5-yl-4-pyridin-2-yl-1H-imidazol-2-yl)benzamide] results in decreased expression of BCOR mRNA (PMID 27188386)
- [NOG protein co-treated with the compound co-treated with dorsomorphin co-treated with 4-(5-benzo(1,3)dioxol-5-yl-4-pyridin-2-yl-1H-imidazol-2-yl)benzamide] results in decreased expression of BEGAIN mRNA (PMID 27188386)
- [NOG protein co-treated with the compound co-treated with dorsomorphin co-treated with 4-(5-benzo(1,3)dioxol-5-yl-4-pyridin-2-yl-1H-imidazol-2-yl)benzamide] results in decreased expression of BEND4 mRNA (PMID 27188386)
- [NOG protein co-treated with the compound co-treated with dorsomorphin co-treated with 4-(5-benzo(1,3)dioxol-5-yl-4-pyridin-2-yl-1H-imidazol-2-yl)benzamide] results in decreased expression of BEND5 mRNA (PMID 27188386)
- [NOG protein co-treated with the compound co-treated with dorsomorphin co-treated with 4-(5-benzo(1,3)dioxol-5-yl-4-pyridin-2-yl-1H-imidazol-2-yl)benzamide] results in increased expression of BEND6 mRNA (PMID 27188386)
- [NOG protein co-treated with the compound co-treated with dorsomorphin co-treated with 4-(5-benzo(1,3)dioxol-5-yl-4-pyridin-2-yl-1H-imidazol-2-yl)benzamide] results in decreased expression of BEST4 mRNA (PMID 27188386)
- [NOG protein co-treated with the compound co-treated with dorsomorphin co-treated with 4-(5-benzo(1,3)dioxol-5-yl-4-pyridin-2-yl-1H-imidazol-2-yl)benzamide] results in decreased expression of BEX1 mRNA (PMID 27188386)
- [NOG protein co-treated with the compound co-treated with dorsomorphin co-treated with 4-(5-benzo(1,3)dioxol-5-yl-4-pyridin-2-yl-1H-imidazol-2-yl)benzamide] results in increased expression of BGN mRNA (PMID 27188386)
- [NOG protein co-treated with the compound co-treated with dorsomorphin co-treated with 4-(5-benzo(1,3)dioxol-5-yl-4-pyridin-2-yl-1H-imidazol-2-yl)benzamide] results in increased expression of BHLHE40 mRNA (PMID 27188386)
- [NOG protein co-treated with the compound co-treated with dorsomorphin co-treated with 4-(5-benzo(1,3)dioxol-5-yl-4-pyridin-2-yl-1H-imidazol-2-yl)benzamide] results in increased expression of BHLHE41 mRNA (PMID 27188386)
- [NOG protein co-treated with the compound co-treated with dorsomorphin co-treated with 4-(5-benzo(1,3)dioxol-5-yl-4-pyridin-2-yl-1H-imidazol-2-yl)benzamide] results in increased expression of BICC1 mRNA (PMID 27188386)
- [NOG protein co-treated with the compound co-treated with dorsomorphin co-treated with 4-(5-benzo(1,3)dioxol-5-yl-4-pyridin-2-yl-1H-imidazol-2-yl)benzamide] results in decreased expression of BICD1 mRNA (PMID 27188386)
- [NOG protein co-treated with the compound co-treated with dorsomorphin co-treated with 4-(5-benzo(1,3)dioxol-5-yl-4-pyridin-2-yl-1H-imidazol-2-yl)benzamide] results in decreased expression of BICRAL mRNA (PMID 27188386)
- [NOG protein co-treated with the compound co-treated with dorsomorphin co-treated with 4-(5-benzo(1,3)dioxol-5-yl-4-pyridin-2-yl-1H-imidazol-2-yl)benzamide] results in increased expression of BID mRNA (PMID 27188386)
- [NOG protein co-treated with the compound co-treated with dorsomorphin co-treated with 4-(5-benzo(1,3)dioxol-5-yl-4-pyridin-2-yl-1H-imidazol-2-yl)benzamide] results in decreased expression of BIRC5 mRNA (PMID 27188386)
- [NOG protein co-treated with the compound co-treated with dorsomorphin co-treated with 4-(5-benzo(1,3)dioxol-5-yl-4-pyridin-2-yl-1H-imidazol-2-yl)benzamide] results in decreased expression of BLOC1S5 mRNA (PMID 27188386)
- [NOG protein co-treated with the compound co-treated with dorsomorphin co-treated with 4-(5-benzo(1,3)dioxol-5-yl-4-pyridin-2-yl-1H-imidazol-2-yl)benzamide] results in increased expression of BMP4 mRNA (PMID 27188386)
- [NOG protein co-treated with the compound co-treated with dorsomorphin co-treated with 4-(5-benzo(1,3)dioxol-5-yl-4-pyridin-2-yl-1H-imidazol-2-yl)benzamide] results in increased expression of BMP5 mRNA (PMID 27188386)
- [NOG protein co-treated with the compound co-treated with dorsomorphin co-treated with 4-(5-benzo(1,3)dioxol-5-yl-4-pyridin-2-yl-1H-imidazol-2-yl)benzamide] results in increased expression of BMP7 mRNA (PMID 27188386)
- [NOG protein co-treated with the compound co-treated with dorsomorphin co-treated with 4-(5-benzo(1,3)dioxol-5-yl-4-pyridin-2-yl-1H-imidazol-2-yl)benzamide] results in increased expression of BMPR1B mRNA (PMID 27188386)
- [NOG protein co-treated with the compound co-treated with dorsomorphin co-treated with 4-(5-benzo(1,3)dioxol-5-yl-4-pyridin-2-yl-1H-imidazol-2-yl)benzamide] results in increased expression of BMPR2 mRNA (PMID 27188386)
- [NOG protein co-treated with the compound co-treated with dorsomorphin co-treated with 4-(5-benzo(1,3)dioxol-5-yl-4-pyridin-2-yl-1H-imidazol-2-yl)benzamide] results in increased expression of BNC1 mRNA (PMID 27188386)
- [NOG protein co-treated with the compound co-treated with dorsomorphin co-treated with 4-(5-benzo(1,3)dioxol-5-yl-4-pyridin-2-yl-1H-imidazol-2-yl)benzamide] results in increased expression of BNC2 mRNA (PMID 27188386)
- [NOG protein co-treated with the compound co-treated with dorsomorphin co-treated with 4-(5-benzo(1,3)dioxol-5-yl-4-pyridin-2-yl-1H-imidazol-2-yl)benzamide] results in increased expression of BNIPL mRNA (PMID 27188386)
- [NOG protein co-treated with the compound co-treated with dorsomorphin co-treated with 4-(5-benzo(1,3)dioxol-5-yl-4-pyridin-2-yl-1H-imidazol-2-yl)benzamide] results in decreased expression of BOC mRNA (PMID 27188386)
- [NOG protein co-treated with the compound co-treated with dorsomorphin co-treated with 4-(5-benzo(1,3)dioxol-5-yl-4-pyridin-2-yl-1H-imidazol-2-yl)benzamide] results in increased expression of BOK mRNA (PMID 27188386)
- [NOG protein co-treated with the compound co-treated with dorsomorphin co-treated with 4-(5-benzo(1,3)dioxol-5-yl-4-pyridin-2-yl-1H-imidazol-2-yl)benzamide] results in increased expression of BPNT2 mRNA (PMID 27188386)
- [NOG protein co-treated with the compound co-treated with dorsomorphin co-treated with 4-(5-benzo(1,3)dioxol-5-yl-4-pyridin-2-yl-1H-imidazol-2-yl)benzamide] results in decreased expression of BPTF mRNA (PMID 27188386)
- [NOG protein co-treated with the compound co-treated with dorsomorphin co-treated with 4-(5-benzo(1,3)dioxol-5-yl-4-pyridin-2-yl-1H-imidazol-2-yl)benzamide] results in decreased expression of BRD3 mRNA (PMID 27188386)
- [NOG protein co-treated with the compound co-treated with dorsomorphin co-treated with 4-(5-benzo(1,3)dioxol-5-yl-4-pyridin-2-yl-1H-imidazol-2-yl)benzamide] results in decreased expression of BRD3OS mRNA (PMID 27188386)
- [NOG protein co-treated with the compound co-treated with dorsomorphin co-treated with 4-(5-benzo(1,3)dioxol-5-yl-4-pyridin-2-yl-1H-imidazol-2-yl)benzamide] results in decreased expression of BRWD1 mRNA (PMID 27188386)
- [NOG protein co-treated with the compound co-treated with dorsomorphin co-treated with 4-(5-benzo(1,3)dioxol-5-yl-4-pyridin-2-yl-1H-imidazol-2-yl)benzamide] results in decreased expression of BST2 mRNA (PMID 27188386)
- [NOG protein co-treated with the compound co-treated with dorsomorphin co-treated with 4-(5-benzo(1,3)dioxol-5-yl-4-pyridin-2-yl-1H-imidazol-2-yl)benzamide] results in decreased expression of BTBD8 mRNA (PMID 27188386)
- [NOG protein co-treated with the compound co-treated with dorsomorphin co-treated with 4-(5-benzo(1,3)dioxol-5-yl-4-pyridin-2-yl-1H-imidazol-2-yl)benzamide] results in decreased expression of BTG1 mRNA (PMID 27188386)
- [NOG protein co-treated with the compound co-treated with dorsomorphin co-treated with 4-(5-benzo(1,3)dioxol-5-yl-4-pyridin-2-yl-1H-imidazol-2-yl)benzamide] results in increased expression of BTG2 mRNA (PMID 27188386)
- [NOG protein co-treated with the compound co-treated with dorsomorphin co-treated with 4-(5-benzo(1,3)dioxol-5-yl-4-pyridin-2-yl-1H-imidazol-2-yl)benzamide] results in increased expression of BTG3 mRNA (PMID 27188386)
- [NOG protein co-treated with the compound co-treated with dorsomorphin co-treated with 4-(5-benzo(1,3)dioxol-5-yl-4-pyridin-2-yl-1H-imidazol-2-yl)benzamide] results in decreased expression of BTN3A1 mRNA (PMID 27188386)
- BUB1B gene SNP affects the susceptibility to the compound (PMID 25622337)

Compound: Phenylmercuric Acetate (MeSH D010662)
